Dihydroferuloyl-CoA
KEGG compound C21914

[Properties]
* Formula: C31H46N7O19P3S
* Exact mass: 945.1782
* Mol weight: 945.7187

[Reactions]
* Dihydroferuloyl-CoA + NADP+ <=> Feruloyl-CoA + NADPH + H+ (R12113, EC 1.3.1.117)
